fatty acid oxidation pathway

Organism: Saccharomyces cerevisiae S288C
Source: YeastPathways SGD 22.5

Identifier: YEAST-FAO-PWY
Synonyms: fa-ox; beta-oxidation of fatty acids; β-oxidation of fatty acids
Pathway class: Fatty Acid Degradation
References: PMID 1551874, 17028011, 24520995, 12697341

Summary:
In most organisms, the primary mode of fatty acid catabolism is -oxidation. The -oxidation cycle catalyzes the complete oxidation of a fatty acid molecule, removing two carbon atoms (in the form of acetyl-CoA) with each turn of the cycle. The subcellular location in which -oxidation occurs varies by organism; in bacteria, -oxidation occurs in the cytoplasm, whereas in mammalian cells it occurs in both the mitochondria and the peroxisome. In contrast, -oxidation in S. cerevisiae, plants, and most other fungi occurs exclusively in the peroxisome.

-oxidation begins with the activation of a fatty acid with coenzyme A, producing an acyl-CoA. In S. cerevisiae, the uptake of free fatty acids as well as their activation with coenzyme A occurs via the acyl-CoA synthases Fat1p and Faa1p-Faa4p. The acyl-CoA molecule is then oxidized, introducing a double bond between C2 (the -carbon) and C3 (the -carbon). This step is catalyzed by acyl-CoA oxidase, encoded by POX1 in yeast. In the third step, the double bond is hydrated, leading to the formation of a hydroxyl group on C3. The stereochemistry of the 3-hydroxyacyl-CoA intermediate is specific to the type of -oxidation pathway. In fungal peroxisomes, -oxidation proceeds via (3R)-hydroxy intermediates; in contrast, mitochondrial -oxidation in mammals proceeds via the (3S) enantiomer. In the fourth step, the hydroxyl group is oxidized to a carbonyl group, forming a 3-ketoacyl-CoA intermediate. Steps 3-4 are both catalyzed by the multifunctional enzyme Fox2p in S. cerevisiae. Lastly, the 3-ketoacyl-CoA intermediate undergoes thiolytic cleavage between C2 and C3, yielding one acetyl-CoA and an acyl-CoA molecule shortened by two carbon atoms. This step is catalyzed by 3-ketoacyl-CoA thiolase, encoded by POT1 in S. cerevisiae.

References: [PMID 17028011][PMID 24520995][PMID 12697341]

Steps:
1. a (3Z)-3-enoyl-CoA => a (2E)-2-enoyl-CoA (EC 5.3.3.8; ENOYL-COA-DELTA-ISOM-RXN)
   enzyme: putative dodecenoyl-CoA isomerase, encoded by DCI1 (YOR180C)
   enzyme: d3,d2-Enoyl-CoA Isomerase, encoded by ECI1 (YLR284C)
2. a (2E)-2-enoyl-CoA + H2O => a 2,3,4-saturated (3S)-3-hydroxyacyl-CoA (EC 4.2.1.17; ENOYL-COA-HYDRAT-RXN)
   no enzyme is linked to this step in the database
   follows step 6
3. NAD+ + a 2,3,4-saturated (3S)-3-hydroxyacyl-CoA => NADH + H+ + a 2,3,4-saturated 3-oxoacyl-CoA (EC 1.1.1.35; OHACYL-COA-DEHYDROG-RXN)
   no enzyme is linked to this step in the database
4. a 2,3,4-saturated 3-oxoacyl-CoA + coenzyme A => a 2,3,4-saturated fatty acyl CoA + acetyl-CoA (EC 2.3.1.16; KETOACYLCOATHIOL-RXN)
   enzyme: 3-oxoacyl CoA thiolase, encoded by POT1 (YIL160C); evidence: experimental, PMID 7754706, 1715273, 19470242, 9402066, 7812714
5. a 2,3,4-saturated fatty acid + coenzyme A + ATP => a 2,3,4-saturated fatty acyl CoA + diphosphate + AMP (EC 6.2.1; ACYLCOASYN-RXN)
   enzyme: long chain fatty acyl:CoA synthetase, encoded by FAA1 (YOR317W), FAA4 (YMR246W)
   enzyme: acyl-CoA synthase, encoded by FAA3 (YIL009W)
   enzyme: 2,3,4-saturated fatty acyl-CoA ligase, encoded by FAA2 (YER015W); cofactors: Mg2+; evidence: experimental, PMID 7962057, 8027063, 8206942, 8670886, 22493507
6. a 2,3,4-saturated fatty acyl CoA + oxygen => a (2E)-2-enoyl-CoA + hydrogen peroxide (EC 1.3.3.6; RXN-11026)
   enzyme: fatty-acyl coenzyme A oxidase, encoded by POX1 (YGL205W)
   enzyme: acyl-CoA oxidase, encoded by POX1 (YGL205W); activated by oleate; evidence: experimental, PMID 3332968, 8993556, 20836122, 2189786, 11431484, 8662598, 8670793
   follows step 4

Genes (10): DCI1, ECI1, POT1, FAA1, FAA4, FAA3, FAA2, POX1, FAT1, FOX2
